One subsystem of iECO111_1330, a genome-scale metabolic model of Escherichia coli O111:H- str. 11128: 12 reactions and 12 genes.

- D-Glucose 6-phosphate + NADP+ ⇌ 6-phospho-D-glucono-1,5-lactone + H+ + NADPH in the cytosol. Glucose 6-phosphate dehydrogenase (EC 1.1.1.363, 1.1.1.49), encoded by zwf.
- 6-phospho-D-glucono-1,5-lactone + H2O → 6-Phospho-D-gluconate + H+ in the cytosol. 6-phosphogluconolactonase (EC 3.1.1.31), encoded by ybhE.
- 6-Phospho-D-gluconate → 2-Dehydro-3-deoxy-D-gluconate 6-phosphate + H2O in the cytosol. 6-phosphogluconate dehydratase (EC 4.2.1.12), encoded by edd.
- 2-Dehydro-3-deoxy-D-gluconate 6-phosphate → Glyceraldehyde 3-phosphate + Pyruvate in the cytosol. 2-dehydro-3-deoxy-phosphogluconate aldolase (EC 4.1.2.14, 4.1.2.55), encoded by eda.
- Glyceraldehyde 3-phosphate + Sedoheptulose 7-phosphate ⇌ D-Erythrose 4-phosphate + D-Fructose 6-phosphate in the cytosol. Transaldolase (EC 2.2.1.2), encoded by talA or talB.
- Sedoheptulose 1,7-bisphosphate ⇌ Dihydroxyacetone phosphate + D-Erythrose 4-phosphate in the cytosol. Sedoheptulose 1,7-bisphosphate D-glyceraldehyde-3-phosphate-lyase (EC 4.1.2.13), encoded by fbaA.
- D-Erythrose 4-phosphate + D-Xylulose 5-phosphate ⇌ D-Fructose 6-phosphate + Glyceraldehyde 3-phosphate in the cytosol. Transketolase (EC 2.2.1.1), encoded by tktB.
- Alpha-D-Ribose 5-phosphate + D-Xylulose 5-phosphate ⇌ Glyceraldehyde 3-phosphate + Sedoheptulose 7-phosphate in the cytosol. Transketolase (EC 2.2.1.1), encoded by tktB.
- ATP + Sedoheptulose 7-phosphate → ADP + H+ + Sedoheptulose 1,7-bisphosphate in the cytosol. Phosphofructokinase (s7p) (EC 2.7.1.11), encoded by pfkA.
- 6-Phospho-D-gluconate + NADP+ → CO2 + NADPH + D-Ribulose 5-phosphate in the cytosol. Phosphogluconate dehydrogenase (EC 1.1.1.44, 1.1.1.351), encoded by gnd.
- D-Ribulose 5-phosphate ⇌ D-Xylulose 5-phosphate in the cytosol. Ribulose 5-phosphate 3-epimerase (EC 5.1.3.1), encoded by rpe.
- Alpha-D-Ribose 5-phosphate ⇌ D-Ribulose 5-phosphate in the cytosol. Ribose-5-phosphate isomerase (EC 5.3.1.6), encoded by rpiA.

Subsystem: Pentose Phosphate Pathway